Caption: Overview of the major metabolic changes in response to B. cinerea infection in V. vinifera grapes at EL33 and EL35. Activation (+ shading in key) and inhibition (– shading in key) of the pathway as suggested by microarray data and increased content of metabolites at high and moderate levels are indicated. Ovals and hexagons represent metabolites and pathways, respectively. The expression profile of each individual gene and metabolite content is presented in Supplementary Fig. S8A and B for selected pathways. (This figure is available in colour at JXB online.)
Paper: Transcriptome and metabolome reprogramming in Vitis vinifera cv. Trincadeira berries upon infection with Botrytis cinerea . Patricia Agudelo-Romero, et al. J Exp Bot. 2015 Apr;66(7):1769-1785. PMC4669548, F6
Pathway figure: Overview of the major metabolic changes in response to B
